Organism: Homo sapiens
EC: 2.7.11.1
Location: Cytoplasm
General function: Involved in protein kinase activity
Specific function: ATP + a protein = ADP + a phosphoprotein
Domains: Pkinase (PF00069)

## Associated metabolites
Magnesium

## Gene Ontology
Function: protein kinase activity; protein serine/threonine kinase activity; purine nucleoside binding; binding; catalytic activity; transferase activity; transferase activity, transferring phosphorus-containing groups; kinase activity; nucleoside binding; adenyl nucleotide binding; adenyl ribonucleotide binding; atp binding
Process: protein amino acid phosphorylation; cellular metabolic process; phosphorus metabolic process; phosphate metabolic process; metabolic process; phosphorylation

## References
PMID 14702039, PMID 15489334, PMID 18669648, PMID 19369195, PMID 19413330, PMID 12168954, PMID 16959974, PMID 10231032, PMID 14976552, PMID 16306228, PMID 15334068

Protein: Serine/threonine-protein kinase SIK3 (gene SIK3, UniProt Q9Y2K2, HMDBP08803, locus 11q23.3); also called SIK-3, Salt-inducible kinase 3, Serine/threonine-protein kinase QSK